Relations of Homo sapiens DIO2 in HumanCyc, through Pathway Commons
These relations were computed from reaction records, so a cited paper may support only one of the underlying steps.

DIO2 catalyses a step that follows the step catalysed by ACOX2 [PMID 8387517, 10403186, 11108274, 12586771, 18339710, 18821722]; AKR1D1 [PMID 10403186, 11108274, 12586771, 18339710, 18821722]; AOX1 [PMID 10403186, 11108274, 12586771, 18339710, 18821722]; BZW1 [PMID 10403186, 11108274, 12586771, 18339710, 18821722]; CHDH [PMID 10403186, 11108274, 12586771, 18339710, 18821722, 23906661]; COX15 [PMID 10403186, 11108274, 12474143, 12586771, 18339710, 18821722]; D2HGDH [PMID 10403186, 11108274, 12586771, 15070399, 18339710, 18821722]; GTPBP3 [PMID 10403186, 11108274, 12011058, 12370316, 12586771, 18339710 and 1 more]; HAO1 [PMID 10403186, 11108274, 12586771, 18339710, 18821722]; L2HGDH [PMID 10403186, 11108274, 12586771, 18339710, 18821722]; MTO1 [PMID 10403186, 11108274, 12011058, 12370316, 12586771, 18339710 and 1 more]; RETSAT [PMID 10403186, 11108274, 12586771, 18339710, 18821722].
DIO2 catalyses a step that precedes the step catalysed by ACOX2 [PMID 8387517, 10403186, 11108274, 12586771, 18339710, 18821722]; AKR1D1 [PMID 10403186, 11108274, 12586771, 18339710, 18821722]; AOX1 [PMID 10403186, 11108274, 12586771, 18339710, 18821722]; BZW1 [PMID 10403186, 11108274, 12586771, 18339710, 18821722]; CHDH [PMID 10403186, 11108274, 12586771, 18339710, 18821722, 23906661]; COX15 [PMID 10403186, 11108274, 12474143, 12586771, 18339710, 18821722]; D2HGDH [PMID 10403186, 11108274, 12586771, 15070399, 18339710, 18821722]; GTPBP3 [PMID 10403186, 11108274, 12011058, 12370316, 12586771, 18339710 and 1 more]; HAO1 [PMID 10403186, 11108274, 12586771, 18339710, 18821722]; L2HGDH [PMID 10403186, 11108274, 12586771, 18339710, 18821722]; MTO1 [PMID 10403186, 11108274, 12011058, 12370316, 12586771, 18339710 and 1 more]; RETSAT [PMID 10403186, 11108274, 12586771, 18339710, 18821722]; TPO [PMID 10403186, 11108274, 12586771, 18339710, 18821722].